MNXR149077: Decanoyl-[acyl-carrier protein]:malonyl-CoA C-acyltransferase(decarboxylating, oxoacyl- and enoyl-reducing and thioester-hydrolysing)

Reaction: NADP(+) + Decanoyl-ACP = trans-Dec-2-enoyl-[acp] + NADPH
Not balanced or not checked.
EC numbers: 1.3.1.10 (enoyl-[acyl-carrier-protein] reductase (NADPH, Si-specific)); 2.3.1.85 (fatty-acid synthase system)

The same reaction in each source database:
- ModelSEED rxn05356 (Decanoyl-[acyl-carrier protein]:malonyl-CoA C-acyltransferase(decarboxylating, oxoacyl- and enoyl-reducing and thioester-hydrolysing); C-acyltransferase(decarboxylating, oxoacyl- and enoyl-reducing and; Decanoyl-[acyl-carrier protein]:malonyl-CoA; Enoyl-[acyl-carrier protein] reductase [NADPH, B-specific]; Enoyl-[acyl-carrier-protein] reductase [NADH]; R04962; decanoyl-[acp]:NADP+ trans-2-oxidoreductase; enoyl-[acyl-carrier-protein] reductase (NADPH) (n-C10:0); thioester-hydrolysing)): NADP + Decanoyl-ACP = NADPH + 2 H+ + (2E)-Decenoyl-[acp]
- ModelSEED rxn30114 (Enoyl-[acyl-carrier protein] reductase [NADPH, B-specific], mitochondrial; C-acyltransferase(decarboxylating, oxoacyl- and enoyl-reducing and; Decanoyl-[acyl-carrier protein]:malonyl-CoA; Decanoyl-[acyl-carrier protein]:malonyl-CoA C-acyltransferase(decarboxylating, oxoacyl- and enoyl-reducing and thioester-hydrolysing); ETR1_4; Enoyl-[acyl-carrier protein] reductase [NADPH, B-specific]; Enoyl-[acyl-carrier-protein] reductase [NADH]; decanoyl-[acp]:NADP+ trans-2-oxidoreductase; enoyl-[acyl-carrier-protein] reductase (NADPH) (n-C10:0); thioester-hydrolysing)): NADP + Decanoyl-ACP = NADPH + 2 H+ + (2E)-Decenoyl-[acp]
- ModelSEED rxn34709 (enoyl-[acyl-carrier-protein] reductase (NADPH) (n-C10:0); C-acyltransferase(decarboxylating, oxoacyl- and enoyl-reducing and; Decanoyl-[acyl-carrier protein]:malonyl-CoA; Decanoyl-[acyl-carrier protein]:malonyl-CoA C-acyltransferase(decarboxylating, oxoacyl- and enoyl-reducing and thioester-hydrolysing); Enoyl-[acyl-carrier protein] reductase [NADPH, B-specific]; Enoyl-[acyl-carrier-protein] reductase [NADH]; R_EAR100y; decanoyl-[acp]:NADP+ trans-2-oxidoreductase; thioester-hydrolysing)): NADPH + 2 H+ + (2E)-Decenoyl-[acp] = NADP + Decanoyl-ACP
